MNXR135579: reaction in the MetaNetX namespace

Reaction: 2 H2 + (3E)-3,4-didehydrorhodopin = rhodopin
Not balanced or not checked.
EC numbers: 1.14.99.-

The same reaction in each source database:
- ModelSEED rxn07351: 2 H+ + Rhodopin = 2 H2 + 3,4-Dehydrorhodopin
